AZ 002
Rattus norvegicus, Comparative Toxicogenomics Database, MeSH C100697

Interactions in context:
- AZ 002 binds to and results in increased activity of ADRB3 protein (PMID 8699633)

Effects on cell and tissue processes:
- AZ 002 results in increased lipid catabolic process, in Adipocytes (PMID 8699633)
- Propranolol inhibits the reaction [AZ 002 results in increased lipid catabolic process], in Adipocytes (PMID 8699633)
